MNXR172977: reaction in the MetaNetX namespace

Reaction: Gln-Gly-Arg (MNXM1100250) + coumarin 120 (MNXM16857) = Gln-Gly-Arg-7-Amino-4-methylcoumarin (MNXM1100251) + H2O (WATER)
Not balanced or not checked.
Compounds:
- Gln-Gly-Arg (MNXM1100250; sabiorkM:31312)
- coumarin 120 (MNXM16857; chebi:51771), C10H9NO2, charge 0, SMILES CC1=CC(=O)OC2=CC(N)=CC=C12
- Gln-Gly-Arg-7-Amino-4-methylcoumarin (MNXM1100251; sabiorkM:31313)
- H2O (WATER; mnx:WATER), H2O, charge 0, SMILES [H]O[H]
EC numbers: 3.4.21

The same reaction in each source database:
- SABIO-RK 15211: H2O + Gln-Gly-Arg-7-Amino-4-methylcoumarin = NH2Mec + Gln-Gly-Arg
